Curated chemical-gene interactions, Comparative Toxicogenomics Database (part 15 of 15)
Organism: Homo sapiens

- DAPK1 protein promotes the reaction [the compound promotes the reaction [TP53 protein results in increased positive regulation of DNA-binding transcription factor activity]], in HeLa Cells (PMID 30177839)
- the compound results in increased positive regulation of DNA biosynthetic process, in Bronchi, Epithelial Cells, Cell Line (PMID 28688901)
- the compound promotes the reaction [epigallocatechin gallate results in increased positive regulation of DNA catabolic process], in HaCaT Cells (PMID 29572906)
- the compound results in increased positive regulation of DNA catabolic process, in HaCaT Cells (PMID 29572906)
- epigallocatechin gallate promotes the reaction [the compound results in increased positive regulation of DNA catabolic process], in HaCaT Cells (PMID 29572906)
- the compound affects positive regulation of ERK1 and ERK2 cascade, in Urinary Tract, Epithelium, Cell Line (PMID 23618899)
- [the compound results in increased activity of FLT1 protein] which results in increased positive regulation of ERK1 and ERK2 cascade, in HaCaT Cells (PMID 25493652)
- the compound results in increased positive regulation of ERK1 and ERK2 cascade, in HaCaT Cells (PMID 25493652)
- the compound inhibits the reaction [Dexamethasone results in increased positive regulation of glucocorticoid receptor signaling pathway], in Liver, Cell Line, Tumor (PMID 2298732)
- the compound results in increased positive regulation of mitotic cell cycle, in Bronchi, Epithelial Cells, Cell Line (PMID 28688901)
- the compound results in increased positive regulation of NF-kappaB transcription factor activity, in Hep G2 Cells (PMID 30177839)
- RELA protein promotes the reaction [the compound results in increased positive regulation of NF-kappaB transcription factor activity], in Hep G2 Cells (PMID 30177839)
- the compound results in increased positive regulation of nitric oxide biosynthetic process, in Bronchi, Epithelial Cells, Cell Line (PMID 28688901)
- the compound results in increased positive regulation of nitric-oxide synthase activity, in Bronchi, Epithelial Cells, Cell Line (PMID 28688901)
- calyculin A inhibits the reaction [the compound results in increased positive regulation of peptidyl-serine dephosphorylation], in Lymphoid Progenitor Cells (PMID 24942733)
- calyculin A inhibits the reaction [[the compound results in increased positive regulation of peptidyl-serine dephosphorylation] which results in decreased phosphorylation of LRRK2 protein], in Lymphoid Progenitor Cells (PMID 24942733)
- [the compound co-treated with epigallocatechin gallate] results in increased positive regulation of protein localization to nucleus, in HaCaT Cells (PMID 29572906)
- [[the compound co-treated with epigallocatechin gallate] results in increased positive regulation of protein localization to nucleus] which affects the localization of KEAP1 protein, in HaCaT Cells (PMID 29572906)
- the compound inhibits the reaction [epigallocatechin gallate results in increased positive regulation of protein localization to nucleus], in HaCaT Cells (PMID 29572906)
- the compound inhibits the reaction [[epigallocatechin gallate results in increased positive regulation of protein localization to nucleus] which affects the localization of NFE2L2 protein], in HaCaT Cells (PMID 29572906)
- the compound inhibits the reaction [[epigallocatechin gallate results in increased positive regulation of protein localization to nucleus] which affects the localization of NFE2L2 protein modified form], in HaCaT Cells (PMID 29572906)
- the compound results in increased positive regulation of protein localization to nucleus, in HaCaT Cells (PMID 29572906)
- [the compound results in increased positive regulation of protein localization to nucleus] which affects the localization of NFE2L2 protein, in HaCaT Cells (PMID 29572906)
- [the compound results in increased positive regulation of protein localization to nucleus] which affects the localization of NFE2L2 protein modified form, in HaCaT Cells (PMID 29572906)
- epigallocatechin gallate inhibits the reaction [the compound results in increased positive regulation of protein localization to nucleus], in HaCaT Cells (PMID 29572906)
- epigallocatechin gallate inhibits the reaction [[the compound results in increased positive regulation of protein localization to nucleus] which affects the localization of NFE2L2 protein], in HaCaT Cells (PMID 29572906)
- epigallocatechin gallate inhibits the reaction [[the compound results in increased positive regulation of protein localization to nucleus] which affects the localization of NFE2L2 protein modified form], in HaCaT Cells (PMID 29572906)
- the compound results in increased positive regulation of stress granule assembly, in HeLa Cells (PMID 26115353)
- the compound results in increased positive regulation of stress granule assembly, in HEK293 Cells (PMID 24183723)
- [the compound results in increased positive regulation of stress granule assembly] which affects the localization of DDX3X protein, in HEK293 Cells (PMID 24183723)
- the compound results in increased positive regulation of superoxide dismutase activity, in Bronchi, Epithelial Cells, Cell Line (PMID 28688901)
- the compound results in increased positive regulation of superoxide dismutase activity, in HaCaT Cells (PMID 29572906)
- epigallocatechin gallate inhibits the reaction [the compound results in increased positive regulation of superoxide dismutase activity], in HaCaT Cells (PMID 29572906)
- the compound results in increased positive regulation of transcription factor catabolic process, in HaCaT Cells (PMID 25493652)
- [the compound results in increased positive regulation of transcription factor catabolic process] which results in increased degradation of MTF1 protein, in HaCaT Cells (PMID 25493652)
- the compound affects protein export from nucleus, in Placenta, Cell Line, Tumor (PMID 33129825)
- [the compound affects protein export from nucleus] which results in increased export of NR3C1 protein, in Placenta, Cell Line, Tumor (PMID 33129825)
- the compound affects protein import into nucleus, in MCF-7 Cells (PMID 36534342)
- [the compound affects protein import into nucleus] which results in increased import of ANP32A protein, in MCF-7 Cells (PMID 36534342)
- [the compound affects protein import into nucleus] which results in increased import of APEX1 protein, in MCF-7 Cells (PMID 36534342)
- [the compound affects protein import into nucleus] which results in increased import of NME1 protein, in MCF-7 Cells (PMID 36534342)
- [the compound affects protein import into nucleus] which results in increased import of SET protein alternative form, in MCF-7 Cells (PMID 36534342)
- the compound results in increased protein localization to cytoplasmic stress granule, in HEK293 Cells (PMID 23341463)
- [the compound results in increased protein localization to cytoplasmic stress granule] which affects the localization of DCP1A protein, in HEK293 Cells (PMID 23341463)
- [the compound results in increased protein localization to cytoplasmic stress granule] which affects the localization of MAPKBP1 protein, in HEK293 Cells (PMID 23341463)
- [the compound results in increased protein localization to cytoplasmic stress granule] which affects the localization of WDR62 protein, in HEK293 Cells (PMID 23341463)
- the compound results in increased reactive oxygen species biosynthetic process, in Cell Line, Tumor (PMID 23744399)
- Taurine inhibits the reaction [the compound results in increased reactive oxygen species biosynthetic process], in Cell Line, Tumor (PMID 23744399)
- 1-methylpropyl-2-imidazolyl disulfide promotes the reaction [[the compound results in increased reactive oxygen species metabolic process] which results in increased abundance of Reactive Oxygen Species], in Urothelium, Cell Line, Transformed, Intracellular Space (PMID 36343453)
- 2-(4-chlorophenoxy)-N-(4-(2-(4-chlorophenoxy)acetamido)cyclohexyl)acetamide inhibits the reaction [[the compound affects reactive oxygen species metabolic process] which results in increased abundance of Reactive Oxygen Species], in U937 Cells, Mitochondria (PMID 35964836)
- 2-(4-chlorophenoxy)-N-(4-(2-(4-chlorophenoxy)acetamido)cyclohexyl)acetamide inhibits the reaction [[the compound affects reactive oxygen species metabolic process] which results in increased abundance of Reactive Oxygen Species], in U937 Cells (PMID 37659621)
- 2-aminoethoxydiphenyl borate inhibits the reaction [[[Adenosine Triphosphate co-treated with [sodium the compound results in increased abundance of the compound]] affects reactive oxygen species metabolic process] which results in increased abundance of Reactive Oxygen Species], in HeLa Cells, Mitochondria (PMID 34453993)
- 2-aminoethoxydiphenyl borate inhibits the reaction [[[Adenosine Triphosphate co-treated with [sodium the compound results in increased abundance of the compound]] affects reactive oxygen species metabolic process] which results in increased abundance of Reactive Oxygen Species], in U937 Cells, Mitochondria (PMID 34453993)
- 2-aminoethoxydiphenyl borate inhibits the reaction [[[sodium the compound results in increased abundance of the compound] which affects reactive oxygen species metabolic process] which results in increased abundance of Reactive Oxygen Species], in U937 Cells, Intracellular Space (PMID 34453993)
- 2-aminoethoxydiphenyl borate inhibits the reaction [[[sodium the compound results in increased abundance of the compound] which affects reactive oxygen species metabolic process] which results in increased abundance of Reactive Oxygen Species], in U937 Cells, Mitochondria (PMID 34453993)
- 2-tert-butylhydroquinone inhibits the reaction [[the compound results in increased reactive oxygen species metabolic process] which results in increased abundance of Reactive Oxygen Species], in Urothelium, Cell Line, Transformed, Intracellular Space (PMID 36343453)
- acetovanillone inhibits the reaction [[the compound affects reactive oxygen species metabolic process] which results in increased abundance of Reactive Oxygen Species], in Epidermis, Keratinocytes, Cells, Cultured (PMID 34798142)
- acetovanillone inhibits the reaction [[the compound affects reactive oxygen species metabolic process] which results in increased abundance of Reactive Oxygen Species], in U937 Cells (PMID 37659621)
- Acetylcysteine inhibits the reaction [[the compound affects reactive oxygen species metabolic process] which results in increased abundance of Reactive Oxygen Species], in Bronchi, Epithelial Cells, Cell Line, Intracellular Space (PMID 32030632)
- [Adenosine Triphosphate co-treated with [sodium the compound results in increased abundance of the compound]] affects reactive oxygen species metabolic process, in HeLa Cells, Mitochondria (PMID 34453993)
- [Adenosine Triphosphate co-treated with [sodium the compound results in increased abundance of the compound]] affects reactive oxygen species metabolic process, in U937 Cells, Mitochondria (PMID 34453993)
- [[Adenosine Triphosphate co-treated with [sodium the compound results in increased abundance of the compound]] affects reactive oxygen species metabolic process] which results in increased abundance of Reactive Oxygen Species, in HeLa Cells, Mitochondria (PMID 34453993)
- [[Adenosine Triphosphate co-treated with [sodium the compound results in increased abundance of the compound]] affects reactive oxygen species metabolic process] which results in increased abundance of Reactive Oxygen Species, in U937 Cells, Mitochondria (PMID 34453993)
- the compound affects reactive oxygen species metabolic process, in Hep G2 Cells (PMID 31935557)
- the compound affects reactive oxygen species metabolic process, in Epidermis, Keratinocytes, Cells, Cultured (PMID 34798142)
- the compound affects reactive oxygen species metabolic process, in Endothelium, Cell Line, Intracellular Space (PMID 33451022)
- the compound affects reactive oxygen species metabolic process, in Bronchi, Epithelial Cells, Cell Line, Intracellular Space (PMID 32030632)
- the compound affects reactive oxygen species metabolic process, in U937 Cells, Mitochondria (PMID 35964836)
- the compound affects reactive oxygen species metabolic process, in U937 Cells (PMID 37659621)
- [the compound affects reactive oxygen species metabolic process] which results in increased abundance of Reactive Oxygen Species, in Hep G2 Cells (PMID 31935557)
- [the compound affects reactive oxygen species metabolic process] which results in increased abundance of Reactive Oxygen Species, in Epidermis, Keratinocytes, Cells, Cultured (PMID 34798142)
- [the compound affects reactive oxygen species metabolic process] which results in increased abundance of Reactive Oxygen Species, in Endothelium, Cell Line, Intracellular Space (PMID 33451022)
- [the compound affects reactive oxygen species metabolic process] which results in increased abundance of Reactive Oxygen Species, in Bronchi, Epithelial Cells, Cell Line, Intracellular Space (PMID 32030632)
- [the compound affects reactive oxygen species metabolic process] which results in increased abundance of Reactive Oxygen Species, in U937 Cells, Mitochondria (PMID 35964836, 37659621)
- [the compound affects reactive oxygen species metabolic process] which results in increased abundance of Superoxides, in U937 Cells, Mitochondria (PMID 37659621)
- [the compound co-treated with Caffeine] affects reactive oxygen species metabolic process, in U937 Cells, Mitochondria (PMID 35964836)
- [[the compound co-treated with Caffeine] affects reactive oxygen species metabolic process] which results in increased abundance of Reactive Oxygen Species, in U937 Cells, Mitochondria (PMID 35964836)
- the compound results in increased reactive oxygen species metabolic process, in Urothelium, Cell Line, Transformed, Intracellular Space (PMID 36343453)
- [the compound results in increased reactive oxygen species metabolic process] which results in increased abundance of Reactive Oxygen Species, in Urothelium, Cell Line, Transformed, Intracellular Space (PMID 36343453)
- Auranofin promotes the reaction [[the compound results in increased reactive oxygen species metabolic process] which results in increased abundance of Reactive Oxygen Species], in Urothelium, Cell Line, Transformed, Intracellular Space (PMID 36343453)
- Buthionine Sulfoximine promotes the reaction [[the compound results in increased reactive oxygen species metabolic process] which results in increased abundance of Reactive Oxygen Species], in Urothelium, Cell Line, Transformed, Intracellular Space (PMID 36343453)
- CYBB protein affects the reaction [[the compound affects reactive oxygen species metabolic process] which results in increased abundance of Reactive Oxygen Species], in Epidermis, Keratinocytes, Cells, Cultured (PMID 34798142)
- diphenyleneiodonium inhibits the reaction [[the compound affects reactive oxygen species metabolic process] which results in increased abundance of Reactive Oxygen Species], in U937 Cells (PMID 37659621)
- Melatonin inhibits the reaction [[the compound results in increased reactive oxygen species metabolic process] which results in increased abundance of Reactive Oxygen Species], in Urothelium, Cell Line, Transformed, Intracellular Space (PMID 36343453)
- Mn(III) 5,10,15,20-tetrakis(N-methylpyridinium-2-yl)porphyrin inhibits the reaction [[the compound affects reactive oxygen species metabolic process] which results in increased abundance of Reactive Oxygen Species], in Epidermis, Keratinocytes, Cells, Cultured (PMID 34798142)
- NOX1 protein affects the reaction [[the compound affects reactive oxygen species metabolic process] which results in increased abundance of Reactive Oxygen Species], in Epidermis, Keratinocytes, Cells, Cultured (PMID 34798142)
- [Pyruvic Acid co-treated with Uridine co-treated with Ethidium] inhibits the reaction [[the compound affects reactive oxygen species metabolic process] which results in increased abundance of Superoxides], in U937 Cells, Mitochondria (PMID 37659621)
- [Pyruvic Acid co-treated with Uridine co-treated with Ethidium] inhibits the reaction [Rotenone inhibits the reaction [[the compound affects reactive oxygen species metabolic process] which results in increased abundance of Reactive Oxygen Species]], in U937 Cells (PMID 37659621)
- Rotenone inhibits the reaction [[the compound affects reactive oxygen species metabolic process] which results in increased abundance of Reactive Oxygen Species], in U937 Cells (PMID 37659621)
- Rotenone inhibits the reaction [[the compound affects reactive oxygen species metabolic process] which results in increased abundance of Superoxides], in U937 Cells, Mitochondria (PMID 37659621)
- Ru 360 inhibits the reaction [[[Adenosine Triphosphate co-treated with [sodium the compound results in increased abundance of the compound]] affects reactive oxygen species metabolic process] which results in increased abundance of Reactive Oxygen Species], in HeLa Cells, Mitochondria (PMID 34453993)
- Ru 360 inhibits the reaction [[[Adenosine Triphosphate co-treated with [sodium the compound results in increased abundance of the compound]] affects reactive oxygen species metabolic process] which results in increased abundance of Reactive Oxygen Species], in U937 Cells, Mitochondria (PMID 34453993)
- Ru 360 inhibits the reaction [[[sodium the compound results in increased abundance of the compound] which affects reactive oxygen species metabolic process] which results in increased abundance of Reactive Oxygen Species], in U937 Cells, Intracellular Space (PMID 34453993)
- Ru 360 inhibits the reaction [[[sodium the compound results in increased abundance of the compound] which affects reactive oxygen species metabolic process] which results in increased abundance of Reactive Oxygen Species], in U937 Cells, Mitochondria (PMID 34453993)
- Ryanodine inhibits the reaction [[the compound affects reactive oxygen species metabolic process] which results in increased abundance of Reactive Oxygen Species], in U937 Cells, Mitochondria (PMID 35964836)
- Ryanodine inhibits the reaction [[[the compound co-treated with Caffeine] affects reactive oxygen species metabolic process] which results in increased abundance of Reactive Oxygen Species], in U937 Cells, Mitochondria (PMID 35964836)
- Ryanodine inhibits the reaction [[[sodium the compound results in increased abundance of the compound] which affects reactive oxygen species metabolic process] which results in increased abundance of Reactive Oxygen Species], in U937 Cells, Intracellular Space (PMID 34453993)
- Ryanodine inhibits the reaction [[[sodium the compound results in increased abundance of the compound] which affects reactive oxygen species metabolic process] which results in increased abundance of Reactive Oxygen Species], in U937 Cells, Mitochondria (PMID 34453993)
- [sodium the compound results in increased abundance of the compound] which affects reactive oxygen species metabolic process, in HaCaT Cells, Intracellular Space (PMID 31781319)
- [sodium the compound results in increased abundance of the compound] which affects reactive oxygen species metabolic process, in U937 Cells, Mitochondria (PMID 34453993)
- [sodium the compound results in increased abundance of the compound] which affects reactive oxygen species metabolic process, in U937 Cells, Intracellular Space (PMID 34453993)
- [[sodium the compound results in increased abundance of the compound] which affects reactive oxygen species metabolic process] which results in decreased abundance of Reactive Oxygen Species, in U937 Cells, Mitochondria (PMID 34453993)
- [[sodium the compound results in increased abundance of the compound] which affects reactive oxygen species metabolic process] which results in increased abundance of Reactive Oxygen Species, in HaCaT Cells, Intracellular Space (PMID 31781319)
- [[sodium the compound results in increased abundance of the compound] which affects reactive oxygen species metabolic process] which results in increased abundance of Reactive Oxygen Species, in U937 Cells, Intracellular Space (PMID 34453993)
- [[sodium the compound results in increased abundance of the compound] which affects reactive oxygen species metabolic process] which results in increased abundance of Reactive Oxygen Species, in U937 Cells, Mitochondria (PMID 34453993)
- [sodium the compound results in increased abundance of the compound] which results in increased reactive oxygen species metabolic process, in Urinary Bladder, Epithelial Cells, Cell Line, Transformed (PMID 38630284)
- [[sodium the compound results in increased abundance of the compound] which results in increased reactive oxygen species metabolic process] which results in increased abundance of Reactive Oxygen Species, in Urinary Bladder, Epithelial Cells, Cell Line, Transformed (PMID 38630284)
- 2-(4-chlorophenoxy)-N-(4-(2-(4-chlorophenoxy)acetamido)cyclohexyl)acetamide inhibits the reaction [the compound affects regulation of mitochondrial membrane potential], in U937 Cells, Mitochondria (PMID 35964836)
- the compound affects regulation of mitochondrial membrane potential, in Cell Line, Tumor (PMID 23744399)
- the compound affects regulation of mitochondrial membrane potential, in Lung, Cell Line, Transformed (PMID 26677073)
- the compound affects regulation of mitochondrial membrane potential, in U937 Cells, Mitochondria (PMID 35964836)
- Cyclosporine inhibits the reaction [the compound affects regulation of mitochondrial membrane potential], in U937 Cells, Mitochondria (PMID 35964836)
- Heparin inhibits the reaction [the compound affects regulation of mitochondrial membrane potential], in Lung, Cell Line, Transformed (PMID 26677073)
- Taurine inhibits the reaction [the compound affects regulation of mitochondrial membrane potential], in Cell Line, Tumor (PMID 23744399)
- Thapsigargin promotes the reaction [the compound affects regulation of mitochondrial membrane potential], in Lung, Cell Line, Transformed (PMID 26677073)
- 2-(4-chlorophenoxy)-N-(4-(2-(4-chlorophenoxy)acetamido)cyclohexyl)acetamide inhibits the reaction [the compound results in increased release of cytochrome c from mitochondria], in U937 Cells, Mitochondria (PMID 35964836)
- the compound results in increased release of cytochrome c from mitochondria, in U937 Cells, Mitochondria (PMID 35964836)
- Cyclosporine inhibits the reaction [the compound results in increased release of cytochrome c from mitochondria], in U937 Cells, Mitochondria (PMID 35964836)
- [sodium the compound results in increased abundance of the compound] which results in increased release of cytochrome c from mitochondria, in U937 Cells (PMID 34453993)
- 1-methylpropyl-2-imidazolyl disulfide affects the reaction [the compound results in increased stress granule assembly], in HeLa Cells (PMID 34390821)
- [the compound co-treated with G3BP1 protein] results in increased stress granule assembly, in HaCaT Cells (PMID 38734221)
- the compound results in increased stress granule assembly, in HeLa Cells (PMID 23279204, 34244458, 34390821)
- the compound results in increased stress granule assembly, in MCF-7 Cells (PMID 36534342)
- the compound results in increased stress granule assembly, in HEK293 Cells (PMID 23279204)
- [the compound results in increased stress granule assembly] which affects the localization of G3BP1 protein, in HeLa Cells (PMID 34244458)
- [the compound results in increased stress granule assembly] which affects the localization of HSP90B1 mRNA, in HeLa Cells (PMID 34244458)
- [the compound results in increased stress granule assembly] which affects the localization of PABPC1 protein, in HeLa Cells (PMID 34244458)
- Cycloheximide inhibits the reaction [[the compound results in increased stress granule assembly] which affects the localization of PABPC1 protein], in HeLa Cells (PMID 34244458)
- Dactinomycin inhibits the reaction [the compound results in increased stress granule assembly], in HeLa Cells (PMID 34244458)
- Dactinomycin inhibits the reaction [[the compound results in increased stress granule assembly] which affects the localization of G3BP1 protein], in HeLa Cells (PMID 34244458)
- Dactinomycin inhibits the reaction [[the compound results in increased stress granule assembly] which affects the localization of HSP90B1 mRNA], in HeLa Cells (PMID 34244458)
- EIF2AK1 protein affects the reaction [the compound results in increased stress granule assembly], in HeLa Cells (PMID 34390821)
- G3BP1 protein affects the reaction [the compound results in increased stress granule assembly], in HeLa Cells (PMID 23279204)
- G3BP1 protein affects the reaction [the compound results in increased stress granule assembly], in HEK293 Cells (PMID 23279204)
- G3BP1 protein affects the reaction [G3BP2 protein affects the reaction [the compound results in increased stress granule assembly]], in HEK293 Cells (PMID 23279204)
- G3BP2 protein affects the reaction [the compound results in increased stress granule assembly], in HEK293 Cells (PMID 23279204)
- G3BP2 protein affects the reaction [G3BP1 protein affects the reaction [the compound results in increased stress granule assembly]], in HeLa Cells (PMID 23279204)
- G3BP2 protein affects the reaction [G3BP1 protein affects the reaction [the compound results in increased stress granule assembly]], in HEK293 Cells (PMID 23279204)
- IGF2BP3 protein inhibits the reaction [the compound results in increased stress granule assembly], in HeLa Cells (PMID 34469566)
- SET protein alternative form affects the reaction [the compound results in increased stress granule assembly], in MCF-7 Cells (PMID 36534342)
- [sodium the compound results in increased abundance of the compound] which results in increased stress granule assembly, in HEK293 Cells (PMID 23824327)
- TXN protein affects the reaction [the compound results in increased stress granule assembly], in HeLa Cells (PMID 34390821)
- YBX1 protein inhibits the reaction [the compound results in increased stress granule assembly], in HeLa Cells (PMID 34469566)
- Acetylcysteine inhibits the reaction [the compound results in decreased superoxide dismutase activity], in Bronchi, Epithelial Cells, Cell Line (PMID 32030632)
- [the compound co-treated with arsenic acid co-treated with Cacodylic Acid co-treated with arsenobetaine] results in decreased superoxide dismutase activity, in Caco-2 Cells (PMID 39798443)
- the compound results in decreased superoxide dismutase activity, in Hep G2 Cells (PMID 31935557)
- the compound results in decreased superoxide dismutase activity, in Bronchi, Epithelial Cells, Cell Line (PMID 32030632)
- NFE2L2 protein inhibits the reaction [the compound results in decreased superoxide dismutase activity], in Bronchi, Epithelial Cells, Cell Line (PMID 32030632)
- the compound results in decreased translation, in HeLa Cells (PMID 34390821)
- the compound results in decreased translation, in PC-3 Cells (PMID 32406909)
- EIF2AK1 protein affects the reaction [the compound results in decreased translation], in HeLa Cells (PMID 34390821)
- [sodium the compound results in increased abundance of the compound] which results in decreased translation, in HEK293 Cells (PMID 23824327)
- [sodium the compound results in increased abundance of the compound] which results in decreased translational initiation, in HEK293 Cells (PMID 23824327)
- the compound affects urea metabolic process, in Fetus, Lung, Cell Line (PMID 38703806)
- [the compound affects urea metabolic process] which results in increased abundance of Urea, in Fetus, Lung, Cell Line, Extracellular Fluid (PMID 38703806)
- 4,6-dimorpholino-N-(4-nitrophenyl)-1,3,5-triazin-2-amine affects the reaction [SQSTM1 protein affects the reaction [the compound results in increased wound healing, spreading of cells]], in Mammary Glands, Human, Epithelial Cells, Cell Line, Transformed (PMID 38485781)
- the compound results in increased wound healing, spreading of cells, in Bronchi, Epithelial Cells, Cell Line (PMID 35124418)
- the compound results in increased wound healing, spreading of cells, in Mammary Glands, Human, Epithelial Cells, Cell Line, Transformed (PMID 38485781)
- Deoxyglucose inhibits the reaction [the compound results in increased wound healing, spreading of cells], in Mammary Glands, Human, Epithelial Cells, Cell Line, Transformed (PMID 38485781)
- NFE2L2 protein alternative form affects the reaction [the compound results in increased wound healing, spreading of cells], in Bronchi, Epithelial Cells, Cell Line (PMID 35124418)
- [sodium the compound results in increased abundance of the compound] promotes the reaction [HBEGF protein results in increased wound healing, spreading of cells], in Esophagus, Cell Line, Transformed (PMID 31616959)
- [sodium the compound results in increased abundance of the compound] promotes the reaction [HBEGF protein results in increased wound healing, spreading of cells], in Keratinocytes, Cell Line, Transformed (PMID 31616959)
- SQSTM1 protein affects the reaction [the compound results in increased wound healing, spreading of cells], in Mammary Glands, Human, Epithelial Cells, Cell Line, Transformed (PMID 38485781)
- [Unithiol affects xenobiotic metabolic process] which results in decreased methylation of the compound, in Hep G2 Cells (PMID 25194983)
- [[Unithiol affects xenobiotic metabolic process] which results in decreased methylation of the compound] which results in decreased chemical synthesis of dimethylarsinous acid, in Hep G2 Cells (PMID 25194983)
- [[Unithiol affects xenobiotic metabolic process] which results in decreased methylation of the compound] which results in decreased chemical synthesis of monomethylarsonous acid, in Hep G2 Cells (PMID 25194983)

Compound: arsenite (MeSH C015001)
